Bartonellosis
KEGG disease H00326
Category: Bacterial infectious disease

Bartonella species are fastidious gram-negative bacilli. They are usually transmitted by hematophagous insects, such as sandflies, fleas, and lice but can also be transmitted by animal scratches and bites. Human bartonellosis is a group of diseases with a rapidly increasing clinical spectrum. Only a handful of more than 20 members of the genus are known to be of medical significance in humans.

[Pathogens]
  Bartonella henselae (Cat-scratch disease)
  Bartonella bacilliformis (Oroya fever and bacillary angiomatosis)
  Bartonella quintana (Trench fever and bacillary angiomatosis)
  Bartonella grahami (Neuroretinitis)
  Bartonella elizabethae
  Candidatus Bartonella ancashi

[Drugs]
  Tetracycline hydrochloride
  Doxycycline
  Doxycycline hyclate
  Doxycycline calcium
  Minocycline hydrochloride
  Demeclocycline hydrochloride

[Classification]
  Human diseases in ICD-11 classification > 01 Certain infectious or parasitic diseases > Certain zoonotic bacterial diseases > 1B98  Cat-scratch disease
  Human diseases in ICD-11 classification > 01 Certain infectious or parasitic diseases > Other bacterial diseases > 1C11  Bartonellosis
  Genome-based classification of infectious diseases > Bacterial infections > Infections caused by alpha proteobacteria

[Comment]
  For trench fever, see also H00327.

[Cross-references]
  ICD-11: 1B98 1C11
  MeSH: D001474
  MedlinePlus: 001614

[References]
  Conrad DA. Treatment of cat-scratch disease. Curr Opin Pediatr 13:56-9 (2001) doi:10.1097/00008480-200102000-00010
  Maguina C et al. Bartonellosis. Clin Dermatol 27:271-80 (2009) doi:10.1016/j.clindermatol.2008.10.006
  Velho PE et al. What do we (not) know about the human bartonelloses? Braz J Infect Dis 7:1-6 (2003) doi:10.1590/S1413-86702003000100001
